MNXR166578: reaction in the MetaNetX namespace

Reaction: a menaquinone (MNXM1088960) + NADH (MNXM10) = a menaquinol (MNXM1088961) + NAD(+) (MNXM8)
Not balanced or not checked.
Compounds:
- a menaquinone (MNXM1088960; rheaP:9537)
- NADH (MNXM10; chebi:57945), C21H27N7O14P2, charge -2, SMILES NC(=O)C1=CN([C@@H]2O[C@H](COP(=O)([O-])OP(=O)([O-])OC[C@H]3O[C@@H](N4C=NC5=C4N=CN=C5N)[C@H](O)[C@@H]3O)[C@@H](O)[C@H]2O)C=CC1
- a menaquinol (MNXM1088961; rheaP:9539)
- NAD(+) (MNXM8; chebi:57540), C21H26N7O14P2, charge -1, SMILES NC(=O)C1=CC=C[N+]([C@@H]2O[C@H](COP(=O)([O-])OP(=O)([O-])OC[C@H]3O[C@@H](N4C=NC5=C4N=CN=C5N)[C@H](O)[C@@H]3O)[C@@H](O)[C@H]2O)=C1

The same reaction in each source database:
- Rhea 29235: a menaquinone + NADH + H(+) = a menaquinol + NAD(+)
